TBX3-AS1 (Homo sapiens): relations recorded in Comparative Toxicogenomics Database

TBX3-AS1 is affected by birabresib [PMID 35486664].